Reaction: H+ + NADPH + D-Lyxose <-> NADP+ + D-Arabitol (SABIO-RK)

Candida intermedia: aldehyde reductase (EC 1.1.1.21). Source: Multiple forms of xylose reductase in Candida intermedia: comparison of their functional properties using quantitative structure-activity relationships, steady-state kinetic analysis, and pH studies (PMID 14690376).
  NADPH + D-Lyxose + H+ => D-Arabitol + NADP+; kcat/Km(D-Lyxose) 1400 M^-1 s^-1, concentration(NADPH) 0.00022 M
Cryptococcus flavus: aldehyde reductase (EC 1.1.1.21).
  H+ + D-Lyxose + NADPH => D-Arabitol + NADP+; rate law Michaelis-Menten; recombinant; pH 7, 25 °C; kcat/Km(D-Lyxose) 5.7e+04 M^-1 s^-1, Km(D-Lyxose) 8.2e-05 M, kcat 4.7 s^-1, concentration(NADPH) 0.00022 M
Homo sapiens: aldehyde reductase (EC 1.1.1.21), AKR1B1 (P15121). Source: Tyrosine-48 is the proton donor and histidine-110 directs substrate stereochemical selectivity in the reduction reaction of human aldose reductase: enzyme kinetics and crystal structure of the Y48H mutant enzyme (PMID 8117659).
  D-Lyxose + NADPH + H+ => D-Arabitol + NADP+; tissue placenta; rate law Michaelis-Menten; recombinant; pH 7, 25 °C; kcat 0.16 s^-1, kcat/Km(D-Lyxose) 0.06 M^-1 s^-1, concentration(NADPH) 0.0002 M, Km(D-Lyxose) 2.63 M
  H+ + NADPH + D-Lyxose => NADP+ + D-Arabitol; tissue placenta; kcat/Km(D-Lyxose) 0.002 M^-1 s^-1, concentration(NADPH) 0.0002 M, kcat 0.005 s^-1, Km(D-Lyxose) 2.74 M
  D-Lyxose + H+ + NADPH => NADP+ + D-Arabitol; tissue placenta; kcat/Km(D-Lyxose) 0.014 M^-1 s^-1, concentration(NADPH) 0.0002 M, Km(D-Lyxose) 0.506 M, kcat 0.0075 s^-1
Oryctolagus cuniculus: aldehyde reductase (EC 1.1.1.21), AKR1B1 (P15122). Source: Effects of elevated glucose concentrations on the metabolism of the aortic wall (PMID 4640951).
  NADPH + H+ + D-Lyxose => NADP+ + D-Arabitol; tissue aorta; pH 6.2, 30 °C; concentration(NADPH) 0.0001 M, Km(D-Lyxose) 0.07 M